Pathway figure: Comparison of the major metabolic pathways in (A) normal and (B) cancer cells
Paper: Insights into Metabolic Reprogramming in Tumor Evolution and Therapy. Ching-Feng Chiu, et al. Cancers (Basel). 2024 Oct;16(20). PMC11506062, F1
Text mining of the figure suggests these Homo sapiens genes: SLC7A5, MTOR, SLC1A5

Caption: A comparison of the major metabolic pathways in (A) normal and (B) cancer cells. In normal cells (A), glucose enters via GLUT transporters, fueling glycolysis and predominantly generating ATP through oxidative phosphorylation (OXPHOS) in the mitochondria. Fatty acid oxidation and glutaminolysis also contribute to ATP production and lipid synthesis. Pathways with relatively low activity, such as lactate production, are indicated by dashed lines. In contrast, cancer cells (B) demonstrate increased glucose uptake via upregulated GLUT transporters, resulting in enhanced glycolysis and the Warburg effect, where pyruvate is converted to lactate even in the presence of oxygen. This metabolic reprogramming supports rapid ATP production and proliferation. Despite the dominance of the Warburg effect, minimal TCA cycle activity and OXPHOS are retained, as indicated by the dashed lines. Abbreviations: glucose transporter type 1 (GLUT1); Monocarboxylate Transporter (MCT); adenosine triphosphate (ATP); mammalian target of rapamycin (mTOR); α-Ketoglutarate (α-KG); branched-chain amino acids (BCAAs); Solute Carrier Family 7 Member 5 (SLC7A5); Solute Carrier Family 1 Member 5 (SLC1A5); Fatty Acid Transport Protein (FATP); Plasma Membrane Fatty Acid-Binding Protein (FABPpm)
